Med15 (MGI:MGI:2137379)
GO-CAM causal activity model. Organism: Mus musculus.

Annotated activities:
- Med15 acts causally upstream of or within stem cell population maintenance (acts on population of epiblast cell) [mutant phenotype: PMID 20720539]
Other statements:
- Med15 (part of mediator complex) [author statement supported by traceable reference: PMID 20508642]